EC 3.1.1.14: chlorophyllase (BRENDA) (part 3 of 5)
Reaction: Chlorophyll + H2O = phytol + chlorophyllide

Yang, C.H.; Yen, C.C.; Jheng, J.J.; Wang, C.Y.; Chen, S.S.; Huang, P.Y.; Huang, K.S.; Shaw, J.F. Immobilization of Brassica oleracea chlorophyllase 1 (BoCLH1) and Candida rugosa lipase (CRL) in magnetic alginate beads: an enzymatic evaluation in the corresponding proteins (2014), Molecules, 19, 11800-11815.
Organisms: Brassica oleracea
Natural substrates and products: chlorophyll a + H2O -> phytol + chlorophyllide a
Specific activity: 3.68 µmol/min/mg (free enzyme, at pH 6.0 and 40°C); 8.52 µmol/min/mg (enzyme immobilized in alginate, at pH 6.0 and 40°C); 10.9 µmol/min/mg (enzyme immobilized in magnetic iron oxide nanoparticles-alginate, at pH 6.0 and 40°C)
pH optimum: 6
Cloning: expressed in Escherichia coli BL21 cells
Names used: CHL1; chlorophyllase 1

Chen, M.; Yang, J.; Liu, C.; Lin, K.; Yang, C. Molecular, structural, and phylogenetic characterization of two chlorophyllase isoforms in Pachira macrocarpa (2014), Plant Syst. Evol., 300, 633-643.
Organisms: Pachira macrocarpa
Protein: CLH1 (C1JZ61), CLH2 (C1JZ62) (CLH1 (C1JZ61): isoform CLH1; CLH2 (C1JZ62): isoform CLH2)
Natural substrates and products: chlorophyll a + H2O -> phytol + chlorophyllide a; chlorophyll b + H2O -> phytol + chlorophyllide b (chlorophyll b is recognized and degraded with greater efficiency than chlorophyll a)
Source tissue: leaf (isoform CLH1 is more abundant in young leaves); leaf (isoform CLH2 is more abundant in old leaves)
Cloning: expressed in Escherichia coli BL21(DE3) cells
Names used: Chlase; CLH1 (isoform); CLH2 (isoform)

Kraj, W. Chlorophyll degradation and the activity of chlorophyllase and Mg-dechelatase during leaf senescence in Fagus sylvatica (2015), Dendrobiology, 74, 43-57 .
Organisms: Fagus sylvatica
Natural substrates and products: chlorophyll + H2O -> phytol + chlorophyllide
Substrates and products: chlorophyll + H2O -> phytol + chlorophyllide (chlorophyll from spinach leaves)
Function: physiological function (induction and course of autumn leaf senescence in early, intermediate and late phenological forms of beech is analyzed from the contents of chlorophyll a and b, chlorophyll degradation products and the activities of chlorophyllase and Mg-dechelatase. Chlorophyll degradation in senescing leaves (obvious by leaf discoloration) of this form occurs in three stages, which strongly coincides with the dates of sudden temperature drops. These stages are less visible in the intermediate form, wherexadas chlorophyll degradation in the late form is the most stable and occurs in two stages. The fraction of chlorophyllides and phaeophytin in relation to chlorophylls in the early phenological form is significantly higher than that in the late form. Biochemical analyses indicate that pigment dephytylation associated with an increase in chlorophyllase activity is an early reaction of chlorophyll degradation, whereas the Mg-dexadchelating reaction is much less important. The activity of chlorophyllase depends significantly on the phenological form. All chlorophyll degradation parameters are highly corxadrelated with temperature changes during senescence. The early phenological form is characterised by the highest correlation coefficients)
Source tissue: leaf (senescent); changes in chlorophyll a content in autumn leaves from different phenological forms of beech trees, overview
pH optimum: 7.8 (assay at)
Temperature optimum: 37 °C (assay at)

Nowak, P.M.; Wozniakiewicz, M.; Michalik, M.; Fiedor, L.; Koscielniak, P. Capillary coating as an important factor in optimization of the off-line and on-line MEKC assays of the highly hydrophobic enzyme chlorophyllase (2017), Anal. Bioanal. Chem., 409, 1493-1501 .
Organisms: Arabidopsis thaliana
Substrates and products: chlorophyll a + H2O -> phytol + chlorophyllide a; reactions in the off-line format are performed in PCR-type microtubes, micellar electrokinetic chromatography (MEKC) assay, method, detailed overview
Variants: development of micellar electrokinetic chromatography (MEKC) assay for the plant membrane enzyme chlorophyllase, evaluation of several different permanently and dynamically coated capillaries
pH optimum: 9 (assay at)
Temperature optimum: 30 °C (assay at)
Names used: Chlase

Sharafi, E.; Dehestani, A.; Farmani, J.; Parizi, A. Bioinformatics evaluation of plant chlorophyllase, the key enzyme in chlorophyll degradation (2017), Appl. Food Biotechnol., 4, 167-178 .
Organisms: Aegilops tauschii, Amborella trichopoda, Arabidopsis lyrata subsp. lyrata, Arabidopsis thaliana, Beta vulgaris, Brassica napus, Brassica oleracea, Chenopodium album, Citrus limon, Citrus sinensis, Citrus unshiu, Cucumis sativus, Elaeis guineensis, Malus domestica, Phoenix dactylifera, Sesamum indicum, Solanum lycopersicum, Ginkgo biloba, Jatropha curcas, Medicago truncatula, Oryza sativa Japonica Group, Pachira macrocarpa, Picea sitchensis, Picrorhiza kurrooa, Piper betle, Populus trichocarpa, Prunus mume, Pyrus x bretschneideri, Setaria italica, Solanum pennellii, Solanum tuberosum, Triticum aestivum, Triticum urartu, Vitis vinifera, Zea mays
Protein: N1R2K4 (i.e. Amborella tauschii or Aegilops squarrosa) [Aegilops tauschii]; AMTR_s00002p00270990 (W1NV63) [Amborella trichopoda]; ATCLH1 (D7KI46) [Arabidopsis lyrata subsp. lyrata]; CLH1 (O22527) [Arabidopsis thaliana]; A0A0J8FQE7 [Beta vulgaris]; A0A078ILD2 [Brassica napus]; Q8GTM3 [Brassica oleracea]; CACLH (Q9LE89) [Chenopodium album]; Chlase1 (B6DX58) [Citrus limon]; CHLASE1 (Q9MV14) [Citrus sinensis]; Q94LX1 [Citrus unshiu]; A0A0A0LNT6 [Cucumis sativus]; CLH (Q7Y0K5) [Ginkgo biloba]; A0A067KVU1 [Jatropha curcas]; A0A072VHG0 [Medicago truncatula]; Q7XEJ4 [Oryza sativa Japonica Group]; CLH2 (C1JZ62) [Pachira macrocarpa]; C0PR35 (i.e. Pinus sitchensis) [Picea sitchensis]; A0A024CJ54 [Picrorhiza kurrooa]; Q7XJ36 [Piper betle]; POPTR_010G082300 (B9HUR3) [Populus trichocarpa]; i.e. Armeniaca mume [Prunus mume]; CHL1 (G3K720) [Pyrus x bretschneideri]; LOC101760397 (K4AC16) [Setaria italica]; F1BPW6 [Solanum pennellii]; LOC102603471 (M1A7S9) [Solanum tuberosum]; W6EIP8 [Triticum aestivum]; M8AD49 [Triticum urartu]; VIT_07s0151g00110 (F6HI77) [Vitis vinifera]; B4FAJ2 [Zea mays]
Natural substrates and products: chlorophyll a + H2O -> phytol + chlorophyllide a [Phoenix dactylifera, Sesamum indicum, Ginkgo biloba, Arabidopsis thaliana, Brassica oleracea, Citrus sinensis, Citrus limon, Chenopodium album, Pachira macrocarpa, Aegilops tauschii, Amborella trichopoda, Arabidopsis lyrata subsp. lyrata, Beta vulgaris, Brassica napus, Citrus unshiu, Cucumis sativus, Elaeis guineensis, Jatropha curcas, Malus domestica, Medicago truncatula, Oryza sativa Japonica Group, Picea sitchensis, Picrorhiza kurrooa, Piper betle, Populus trichocarpa, Prunus mume, Pyrus x bretschneideri, Setaria italica, Solanum lycopersicum, Solanum pennellii, Solanum tuberosum, Triticum aestivum, Triticum urartu, Vitis vinifera, Zea mays]
Function: bioinformatics evaluation of plant chlorophyllases, overview [Phoenix dactylifera, Sesamum indicum, Ginkgo biloba, Arabidopsis thaliana, Brassica oleracea, Citrus sinensis, Citrus limon, Chenopodium album, Pachira macrocarpa, Aegilops tauschii, Amborella trichopoda, Arabidopsis lyrata subsp. lyrata, Beta vulgaris, Brassica napus, Citrus unshiu, Cucumis sativus, Elaeis guineensis, Jatropha curcas, Malus domestica, Medicago truncatula, Oryza sativa Japonica Group, Picea sitchensis, Picrorhiza kurrooa, Piper betle, Populus trichocarpa, Prunus mume, Pyrus x bretschneideri, Setaria italica, Solanum lycopersicum, Solanum pennellii, Solanum tuberosum, Triticum aestivum, Triticum urartu, Vitis vinifera, Zea mays]; physiological function (key enzyme in chlorophyll degradation) [Phoenix dactylifera, Sesamum indicum, Ginkgo biloba, Arabidopsis thaliana, Brassica oleracea, Citrus sinensis, Citrus limon, Chenopodium album, Pachira macrocarpa, Aegilops tauschii, Amborella trichopoda, Arabidopsis lyrata subsp. lyrata, Beta vulgaris, Brassica napus, Citrus unshiu, Cucumis sativus, Elaeis guineensis, Jatropha curcas, Malus domestica, Medicago truncatula, Oryza sativa Japonica Group, Picea sitchensis, Picrorhiza kurrooa, Piper betle, Populus trichocarpa, Prunus mume, Pyrus x bretschneideri, Setaria italica, Solanum lycopersicum, Solanum pennellii, Solanum tuberosum, Triticum aestivum, Triticum urartu, Vitis vinifera, Zea mays]
Localisation: chloroplast [Phoenix dactylifera, Sesamum indicum, Brassica oleracea, Citrus limon, Pachira macrocarpa, Aegilops tauschii, Amborella trichopoda, Arabidopsis lyrata subsp. lyrata, Brassica napus, Elaeis guineensis, Jatropha curcas, Malus domestica, Medicago truncatula, Oryza sativa Japonica Group, Picea sitchensis, Picrorhiza kurrooa, Piper betle, Populus trichocarpa, Prunus mume, Pyrus x bretschneideri, Setaria italica, Solanum lycopersicum, Solanum pennellii, Solanum tuberosum, Triticum aestivum, Triticum urartu, Vitis vinifera, Zea mays]; chloroplast membrane [Citrus sinensis, Beta vulgaris]; enzyme Clh1 is located outside the chloroplast [Arabidopsis thaliana]; plastid [Citrus unshiu, Cucumis sativus]; thylakoid membrane [Ginkgo biloba]; vacuole [Chenopodium album]
Post-translational modification: glycoprotein (the enzyme sequence contains 1 glycosylation site at position 106) [Brassica napus]; glycoprotein (the enzyme sequence contains 1 glycosylation site at position 11) [Aegilops tauschii, Triticum aestivum]; glycoprotein (the enzyme sequence contains 1 glycosylation site at position 131) [Brassica oleracea]; glycoprotein (the enzyme sequence contains 1 glycosylation site at position 144) [Vitis vinifera]; glycoprotein (the enzyme sequence contains 1 glycosylation site at position 149) [Populus trichocarpa]; glycoprotein (the enzyme sequence contains 1 glycosylation site at position 151) [Zea mays]; glycoprotein (the enzyme sequence contains 1 glycosylation site at position 249) [Pyrus x bretschneideri]; glycoprotein (the enzyme sequence contains 1 glycosylation site at position 290) [Solanum pennellii]; glycoprotein (the enzyme sequence contains 1 glycosylation site at position 36) [Arabidopsis lyrata subsp. lyrata]; glycoprotein (the enzyme sequence contains 2 glycosylation sites) [Elaeis guineensis]; glycoprotein (the enzyme sequence contains 2 glycosylation sites at positions 109 and 103) [Cucumis sativus]; glycoprotein (the enzyme sequence contains 2 glycosylation sites at positions 115 and 144) [Medicago truncatula]; glycoprotein (the enzyme sequence contains 2 glycosylation sites at positions 12 and 151) [Phoenix dactylifera]; glycoprotein (the enzyme sequence contains 2 glycosylation sites at positions 189 and 364) [Oryza sativa Japonica Group]; glycoprotein (the enzyme sequence contains 2 glycosylation sites at positions 191 and 266) [Prunus mume]; glycoprotein (the enzyme sequence contains 2 glycosylation sites at positions 7 and 270) [Malus domestica]; glycoprotein (the enzyme sequence contains 3 glycosylation sites at positions 2, 21, and 131) [Sesamum indicum]; glycoprotein (the enzyme sequence contains 3 glycosylation sites at positions 24, 35, and 103) [Ginkgo biloba]; glycoprotein (the enzyme sequence contains 3 glycosylation sites at positions 34, 156, and 246) [Pachira macrocarpa]; glycoprotein (the enzyme sequence contains 4 glycosylation sites) [Solanum tuberosum]; glycoprotein (the enzyme sequence contains 4 glycosylation sites at positions 198, 213, 257, and 311) [Beta vulgaris]; glycoprotein (the enzyme sequence contains 4 glycosylation sites at positions 20, 23, 111, and 173) [Piper betle]; glycoprotein (the enzyme sequence contains 4 glycosylation sites at positions 20, 35, 154, and 289) [Solanum lycopersicum]; glycoprotein (the enzyme sequence contains 4 glycosylation sites at positions 215, 229, 251, and 321) [Chenopodium album]; glycoprotein (the enzyme sequence contains 4 glycosylation sites at positions 4, 16, 125, and 147) [Picrorhiza kurrooa]; glycoprotein (the enzyme sequence contains 5 glycosylation sites at positions 77, 137, 229, 249, and 264) [Citrus limon]; glycoprotein (the enzyme sequence contains 5 glycosylation sites at positions 77, 137, 229, 249, and 267) [Citrus sinensis, Citrus unshiu]; no glycoprotein [Arabidopsis thaliana, Amborella trichopoda, Jatropha curcas, Picea sitchensis, Setaria italica, Triticum urartu]
Subunits: x * 34160, sequence calculation [Prunus mume]; x * 33910, sequence calculation [Aegilops tauschii, Cucumis sativus, Medicago truncatula]; x * 32310, sequence calculation [Pyrus x bretschneideri]; x * 32440, sequence calculation [Triticum urartu]; x * 32650, sequence calculation [Brassica napus]; x * 33010, sequence calculation [Piper betle]; x * 33230, sequence calculation [Elaeis guineensis]; x * 33260, sequence calculation [Vitis vinifera]; x * 33710, sequence calculation [Amborella trichopoda]; x * 33780, sequence calculation [Pachira macrocarpa]; x * 33840, sequence calculation [Triticum aestivum]; x * 34060, sequence calculation [Sesamum indicum]; x * 34360, sequence calculation [Jatropha curcas, Solanum lycopersicum]; x * 34390, sequence calculation [Solanum pennellii]; x * 34540, sequence calculation [Phoenix dactylifera]; x * 34560, sequence calculation [Picrorhiza kurrooa]; x * 34730, sequence calculation [Malus domestica]; x * 34770, sequence calculation [Solanum tuberosum]; x * 34840, sequence calculation [Arabidopsis lyrata subsp. lyrata]; x * 34850, sequence calculation [Arabidopsis thaliana]; x * 35240, sequence calculation [Brassica oleracea]; x * 35250, sequence calculation [Citrus sinensis, Citrus unshiu]; x * 35290, sequence calculation [Citrus limon]; x * 35380, sequence calculation [Setaria italica]; x * 35720, sequence calculation [Picea sitchensis]; x * 35990, sequence calculation [Zea mays]; x * 36060, sequence calculation [Populus trichocarpa]; x * 37180, sequence calculation [Ginkgo biloba]; x * 37200, about, sequence calculation [Beta vulgaris]; x * 37770, sequence calculation [Oryza sativa Japonica Group]; x * 38710, sequence calculation [Chenopodium album]
pI: 4.8 (sequence calculation) [Vitis vinifera]; 5.33 (sequence calculation) [Arabidopsis lyrata subsp. lyrata]; 5.44 (sequence calculation) [Arabidopsis thaliana]; 5.64 (sequence calculation) [Brassica napus]; 5.66 (sequence calculation) [Pachira macrocarpa]; 5.71 (sequence calculation) [Aegilops tauschii, Triticum aestivum]; 5.75 (sequence calculation) [Citrus unshiu]; 5.81 (sequence calculation) [Picea sitchensis]; 5.89 (sequence calculation) [Piper betle]; 5.9 (sequence calculation) [Citrus limon]; 6.05 (sequence calculation) [Prunus mume]; 6.06 (sequence calculation) [Citrus sinensis, Elaeis guineensis]; 6.16 (sequence calculation) [Medicago truncatula]; 6.25 (sequence calculation) [Brassica oleracea]; 6.32 (sequence calculation) [Pyrus x bretschneideri]; 6.56 (sequence calculation) [Phoenix dactylifera]; 6.59 (sequence calculation) [Oryza sativa Japonica Group]; 6.66 (sequence calculation) [Ginkgo biloba]; 6.7 (sequence calculation) [Solanum tuberosum]; 6.79 (sequence calculation) [Picrorhiza kurrooa]; 6.82 (sequence calculation) [Solanum pennellii]; 6.86 (sequence calculation) [Cucumis sativus]; 6.94 (sequence calculation) [Triticum urartu]; 7.13 (sequence calculation) [Amborella trichopoda]; 7.19 (sequence calculation) [Setaria italica]; 7.52 (sequence calculation) [Malus domestica]; 7.6 (sequence calculation) [Sesamum indicum]; 7.77 (sequence calculation) [Zea mays]; 8.08 (sequence calculation) [Jatropha curcas]; 8.17 (sequence calculation) [Solanum lycopersicum]; 8.35 (sequence calculation) [Populus trichocarpa]; 8.86 (sequence calculation) [Beta vulgaris]; 8.97 (sequence calculation) [Chenopodium album]
Cloning: gene ATCLH1, sequence analysis, comparisons, and phylogenetic analysis, overview. Expression as soluble protein [Arabidopsis lyrata subsp. lyrata]; gene BOLC2T10484H, sequence analysis, comparisons, and phylogenetic analysis, overview. Expression as insoluble protein [Brassica oleracea]; gene CACLH, sequence analysis, comparisons, and phylogenetic analysis, overview. Recombinant expression as insoluble protein in Escherichia coli [Chenopodium album]; gene Chlase1, sequence analysis, comparisons, and phylogenetic analysis, overview. Expression as insoluble protein [Citrus sinensis, Citrus limon]; gene CLH, sequence analysis, comparisons, and phylogenetic analysis, overview. Expression as insoluble protein [Ginkgo biloba]; gene CLH1, sequence analysis, comparisons, and phylogenetic analysis, overview. Expression as insoluble protein [Arabidopsis thaliana]; gene Csa_2G222090, sequence analysis, comparisons, and phylogenetic analysis, overview. Expression as insoluble protein [Cucumis sativus]; gene F775_31213, sequence analysis, comparisons, and phylogenetic analysis, overview. Expression as insoluble protein [Aegilops tauschii, Oryza sativa Japonica Group, Picrorhiza kurrooa]; gene F775_31213, sequence analysis, comparisons, and phylogenetic analysis, overview. Recombinant expression as soluble protein in Escherichia coli [Pachira macrocarpa]; gene JCGZ_02225, sequence analysis, comparisons, and phylogenetic analysis, overview. Expression as insoluble protein [Jatropha curcas]; gene MTR_1g041385, sequence analysis, comparisons, and phylogenetic analysis, overview. Expression as insoluble protein [Medicago truncatula]; gene SETIT_9G266700v2, sequence analysis, comparisons, and phylogenetic analysis, overview. Expression as insoluble protein [Setaria italica]; gene TRIUR3_22141, sequence analysis, comparisons, and phylogenetic analysis, overview. Expression as soluble protein [Triticum urartu]; sequence analysis, comparisons, and phylogenetic analysis, overview. Expression as insoluble protein [Phoenix dactylifera, Sesamum indicum, Amborella trichopoda, Beta vulgaris, Brassica napus, Citrus unshiu, Elaeis guineensis, Picea sitchensis, Piper betle, Populus trichocarpa, Pyrus x bretschneideri, Solanum lycopersicum, Solanum tuberosum, Vitis vinifera, Zea mays]; sequence analysis, comparisons, and phylogenetic analysis, overview. Expression as soluble protein [Malus domestica, Prunus mume, Solanum pennellii]; sequence analysis, comparisons, and phylogenetic analysis, overview. Recombinant expression as soluble protein in Escherichia coli [Triticum aestivum]
Names used: AMTR_s00002p00270990 (locus name) [Amborella trichopoda]; AtCLH1 [Arabidopsis lyrata subsp. lyrata]; BOLC2T10484H [Brassica oleracea]; CACLH [Chenopodium album]; Chlase1 [Citrus sinensis, Citrus limon]; chlorophyllase 2 [Brassica oleracea]; chlorophyllase type 0 [Chenopodium album]; Chlorophyllase-1 [Arabidopsis thaliana, Citrus unshiu, Triticum urartu]; chlorophyllase-2 [Phoenix dactylifera]; CLH [Ginkgo biloba]; CLH1 [Arabidopsis thaliana, Citrus unshiu]; coronatine-induced protein 1 (UniProt) [Arabidopsis lyrata subsp. lyrata]; Csa_2G222090 [Cucumis sativus]; F775_31213 [Pachira macrocarpa, Aegilops tauschii, Picrorhiza kurrooa]; JCGZ_02225 [Jatropha curcas]; MTR_1g041385 [Medicago truncatula]; Os10g0419600 (locus name) [Oryza sativa Japonica Group]; POPTR_010G082300 (locus name) [Populus trichocarpa]; SETIT_9G266700v2 [Setaria italica]; TRIUR3_22141 [Triticum urartu]; VIT_07s0151g00110 (locus name) [Vitis vinifera]; ZEAMMB73_Zm00001d032926 (locus name) [Zea mays]

Chou, Y.L.; Lee, Y.L.; Yen, C.C.; Chen, L.F.; Lee, L.C.; Shaw, J.F. A novel recombinant chlorophyllase from cyanobacterium Cyanothece sp. ATCC 51142 for the production of bacteriochlorophyllide a (2016), Biotechnol. Appl. Biochem., 63, 371-377 .
Organisms: Crocosphaera subtropica ATCC 51142
Protein: cce_5094 (B1X2S9)
Natural substrates and products: bacteriochlorophyll a + H2O -> phytol + bacteriochlorophyllide a (preferred substrate); chlorophyll + H2O -> phytol + chlorophyllide
Substrates and products: chlorophyll a + H2O -> phytol + chlorophyllide a; chlorophyll b + H2O -> phytol + chlorophyllide b; enzyme substrate specificity, overview. Recombinant CyanoCLH prefers hydrolyzing bacteriochlorophyll a to produce bacteriochlorophyllide a (BChlide a), which can be converted to bacteriopheophorbide a by removing magnesium ion
KM: steady-state kinetics, Michaelis-Menten kinetics; 0.0495 mM for bacteriochlorophyll a (recombinant enzyme, pH 7.0, 60°C); 0.157 mM for chlorophyll a (recombinant enzyme, pH 7.0, 60°C); 0.2795 mM for chlorophyll b (recombinant enzyme, pH 7.0, 60°C)
kcat: 251.08 s-1 for chlorophyll a (recombinant enzyme, pH 7.0, 60°C); 310.36 s-1 for chlorophyll b (recombinant enzyme, pH 7.0, 60°C); 726.33 s-1 for bacteriochlorophyll a (recombinant enzyme, pH 7.0, 60°C)
kcat/KM: 1100 mM-1 s-1 for chlorophyll b (recombinant enzyme, pH 7.0, 60°C); 1599 mM-1 s-1 for chlorophyll a (recombinant enzyme, pH 7.0, 60°C); 14688 mM-1 s-1 for bacteriochlorophyll a (recombinant enzyme, pH 7.0, 60°C)
Specific activity: 9.88 µmol/min/mg (purified recombinant enzyme, pH 7.0, 60°C, substrate chlorophyll b); 11.15 µmol/min/mg (purified recombinant enzyme, pH 7.0, 60°C, substrate chlorophyll a); 75.6 µmol/min/mg (purified recombinant enzyme, pH 7.0, 60°C, substrate bacteriochlorophyll a)
Function: evolution (the deduced amino acid sequence of recombinant CyanoCLH comprises a unique lipase-motif GHSLG, which differs from the GHSRG sequence of other plants and lacks a histidine of the typical and conserved catalytic triad Ser-Asp-His)
Subunits: x * 54700, recombinant T7-tagged enzyme, SDS-PAGE
pH optimum: 7 (recombinant enzyme)
pH range: 6-8 (85% of maximal activity, recombinant enzyme)
Temperature optimum: 40-50 °C (80% of maximal activity, recombinant enzyme); 60 °C (assay at)
pH stability: 5-9 (purified recombinant enzyme, over 80% activity remaining)
Thermal stability: 70 °C (90% activity remains at 70°C, the relative activity of the recombinant CyanoCLH decreases sharply at 80-90°C)
Cloning: gene cce_5094, sequence comparisons, recombinant expression of the N-terminally T7-tagged enzyme (T7 tag sequence is MASMTGGQQMG)in Escherichia coli strain BL21(DE3)
Application: synthesis (the enzyme CyanoCLH can be used as a biocatalyst for the production of a bacteriochlorin a (BCA) precursor by degrading bacteriochlorophyll a (BChl a). Bacteriopheophorbide a (BPheid a) is used as a precursor for bacteriochlorin a (BCA), which can be used for photodynamic therapy in both in vitro and in vivo biochemical applications)
Names used: cce_5094; Chlase; CyanoCLH

Sharafi, E.; Farmani, J.; Parizi, A.; Dehestani, A. In search of engineered prokaryotic chlorophyllases a bioinformatics approach (2018), Biotechnol. Bioprocess Eng., 23, 507-524 .
Organisms: Acetobacter nitrogenifigens, Amycolatopsis jejuensis, Aquincola tertiaricarbonis, Bacillus licheniformis, Burkholderia mallei, Burkholderia multivorans, Burkholderia oklahomensis, Burkholderia oklahomensis C6786, Burkholderia thailandensis, Burkholderia thailandensis 34, Catenuloplanes japonicus, Enterobacter cloacae, Enterobacteriaceae bacterium, Enterobacteriaceae bacterium ATCC 29904, Ktedonobacter racemifer, Martelella mediterranea, Nocardia cerradoensis, Nocardia jiangxiensis, Nocardia otitidiscaviarum, Nocardia pneumoniae, Oscillatoria acuminata, Paenibacillus fonticola, Paenibacillus sp. FSL H8-457, Pseudoalteromonas piscicida, Pseudoalteromonas piscicida JCM 20779, Pseudorhizobium pelagicum, Rhodococcus erythropolis, Rhodococcus rhodnii, Saccharomonospora piscinae, Saccharothrix syringae, Salinispora pacifica, Serratia marcescens, Staphylococcus sp. TE8, Streptacidiphilus anmyonensis, Streptacidiphilus jeojiense, Streptacidiphilus melanogenes, Streptacidiphilus neutrinimicus, Streptacidiphilus oryzae, Streptomyces achromogenes, Streptomyces alboviridis, Streptomyces californicus, Streptomyces cellulosae, Streptomyces collinus, Streptomyces galbus, Streptomyces mutabilis, Streptomyces olindensis, Streptomyces vinaceus, Streptomyces xiaopingdaonensis, Streptomyces xylophagus, Thalassospira australica, Yersinia aldovae, Yersinia aldovae 670-83, Yersinia enterocolitica, Yersinia pestis, Yersinia pseudotuberculosis, Yersinia pseudotuberculosis PA3606, Amycolatopsis japonica, Amycolatopsis mediterranei, Amycolatopsis mediterranei U-32, Amycolatopsis orientalis, Amycolatopsis rifamycinica, Bacillus mycoides, Burkholderia cenocepacia, Burkholderia gladioli, Chamaesiphon minutus, Corynebacterium sp., Corynebacterium sp. ATCC 6931, Curtobacterium flaccumfaciens, Curtobacterium flaccumfaciens UCD-AKU, Elstera litoralis, Flavobacterium sp., Francisella philomiragia, Francisella philomiragia ATCC 25015, Gloeobacter kilaueensis, Gloeobacter kilaueensis JS1, Gordonia polyisoprenivorans, Gynuella sunshinyii, Hoeflea sp. BAL378, Kibdelosporangium sp. MJ126-NF4, Kitasatospora aureofaciens, Kutzneria albida, Kutzneria albida DSM 43870, Lentzea aerocolonigenes, Lentzea albidocapillata, Microbispora rosea, Micromonospora aurantiaca, Micromonospora aurantiaca DSM 43813, Micromonospora carbonacea, Micromonospora maris, Micromonospora maris AB-18-032, Mycobacteroides abscessus, Mycobacteroides abscessus ATCC 19977, Mycobacteroides abscessus CIP 104536, Mycobacteroides abscessus DSM 44196, Mycobacteroides abscessus JCM 13569, Mycobacteroides abscessus NCTC 13031, Mycobacteroides abscessus TMC 1543, Nakamurella multipartita, Nakamurella multipartita ATCC 700099, Nakamurella multipartita CIP 104796, Nakamurella multipartita DSM 44233, Nakamurella multipartita JCM 9543, Nakamurella multipartita NBRC 105858, Nakamurella multipartita Y-104, Nocardia brasiliensis, Nocardia brasiliensis ATCC 700358, Nocardia vulneris, Nostoc sp. PCC 7524, Paenibacillus macerans, Priestia megaterium, Priestia megaterium ATCC 14581, Priestia megaterium NBRC 15308, Pseudomonas aeruginosa, Rhodococcus qingshengii, Rhodococcus rhodochrous, Rhodococcus rhodochrous KG-21, Salinispora arenicola, Salinispora arenicola CNS-205, Scytonema tolypothrichoides, Sorangium cellulosum, Sphingomonas paucimobilis, Streptomonospora alba, Streptomyces albulus, Streptomyces albulus PD-1, Streptomyces albus, Streptomyces avermitilis, Streptomyces avermitilis ATCC 31267, Streptomyces avermitilis DSM 46492, Streptomyces avermitilis JCM 5070, Streptomyces avermitilis MA-4680, Streptomyces avermitilis NBRC 14893, Streptomyces avermitilis NCIMB 12804, Streptomyces avermitilis NRRL 8165, Streptomyces cyaneogriseus subsp. noncyanogenus, Streptomyces griseoaurantiacus, Streptomyces griseoaurantiacus M045, Streptomyces griseus subsp. griseus, Streptomyces lydicus, Streptomyces natalensis, Streptomyces natalensis ATCC 27448, Streptomyces olivaceus, Streptomyces pluripotens, Streptomyces rimosus subsp. rimosus, Streptomyces scopuliridis, Streptomyces scopuliridis RB72, Streptomyces sp. 150FB, Streptomyces varsoviensis, Streptomyces violaceusniger, Thermobacillus composti, Thermobacillus composti DSM 18247, Thermobacillus composti JCM 13945, Thermobacillus composti KWC4, Treponema phagedenis, Treponema phagedenis F0421, Yersinia frederiksenii, Yersinia frederiksenii Y225, Yersinia intermedia, Yersinia kristensenii
Protein: AJAP_22265 (A0A075UY09) [Amycolatopsis japonica]; A0A0H3CWX4 [Amycolatopsis mediterranei, Amycolatopsis mediterranei U-32]; A0A193BYG1 (Nocardia orientalis) [Amycolatopsis orientalis]; A0A066TZN0 [Amycolatopsis rifamycinica]; A0A090YBL8 [Bacillus mycoides]; A0A088UE24 [Burkholderia cenocepacia]; Pseudomonas marginata or Phytomonas marginata [Burkholderia gladioli]; Cha6605_2121 (K9UDL2) [Chamaesiphon minutus]; A0A088QGQ9 [Corynebacterium sp., Corynebacterium sp. ATCC 6931]; A0A022LGW9 [Curtobacterium flaccumfaciens, Curtobacterium flaccumfaciens UCD-AKU]; A0A0F3ITG4 [Elstera litoralis]; A0A354DAG3 [Flavobacterium sp.]; C6YVF8 [Francisella philomiragia, Francisella philomiragia ATCC 25015]; GKIL_3644 (U5QQD5) [Gloeobacter kilaueensis, Gloeobacter kilaueensis JS1]; A0A846WHQ0 [Gordonia polyisoprenivorans]; A0A0C5VRG3 [Gynuella sunshinyii]; A0A098T8B9 [Hoeflea sp. BAL378]; A0A0K3BD68 [Kibdelosporangium sp. MJ126-NF4]; Kitasatospora aureofaciens [Kitasatospora aureofaciens]; KALB_5797 (W5WDD1) [Kutzneria albida, Kutzneria albida DSM 43870]; A0A0F0GNE4 [Lentzea aerocolonigenes]; A0A1W2F5U3 [Lentzea albidocapillata]; A0A1N7H723 [Microbispora rosea]; D9TCV0 [Micromonospora aurantiaca, Micromonospora aurantiaca DSM 43813]; TK50_20200 (A0A0D0X120) [Micromonospora carbonacea]; F4F8Y9 [Micromonospora maris, Micromonospora maris AB-18-032]; MAB_3744 (B1MG73) [Mycobacteroides abscessus, Mycobacteroides abscessus ATCC 19977, Mycobacteroides abscessus CIP 104536, Mycobacteroides abscessus DSM 44196, Mycobacteroides abscessus JCM 13569, Mycobacteroides abscessus NCTC 13031, Mycobacteroides abscessus TMC 1543]; Namu_1618 (C8XFP8) (Microsphaera multipartita) [Nakamurella multipartita, Nakamurella multipartita ATCC 700099, Nakamurella multipartita CIP 104796, Nakamurella multipartita DSM 44233, Nakamurella multipartita JCM 9543, Nakamurella multipartita NBRC 105858, Nakamurella multipartita Y-104]; O3I_013485 (K0EM71) [Nocardia brasiliensis, Nocardia brasiliensis ATCC 700358]; A0A0C1D845 [Nocardia vulneris]; K9QM01 [Nostoc sp. PCC 7524]; DJ90_4464 (A0A090YRL6) [Paenibacillus macerans]; BG04_602 (A0A0B6AMR7) [Priestia megaterium, Priestia megaterium ATCC 14581, Priestia megaterium NBRC 15308]; CSB93_3304 (A0A2R3IPM7) [Pseudomonas aeruginosa]; A0A1X0M486 [Rhodococcus qingshengii]; A0A0M8PDN7 [Rhodococcus rhodochrous, Rhodococcus rhodochrous KG-21]; A8LV05 [Salinispora arenicola, Salinispora arenicola CNS-205]; A0A0C2MA34 [Scytonema tolypothrichoides]; A0A150QHW0 (Polyangium cellulosum) [Sorangium cellulosum]; A0A031JJ58 [Sphingomonas paucimobilis]; A0A0C2JR10 [Streptomonospora alba]; A0A401QPU9 [Streptomyces albulus, Streptomyces albulus PD-1]; A0A0X7JI19 [Streptomyces albus]; SAVERM_2604 (Q82K00) [Streptomyces avermitilis, Streptomyces avermitilis ATCC 31267, Streptomyces avermitilis DSM 46492, Streptomyces avermitilis JCM 5070, Streptomyces avermitilis MA-4680, Streptomyces avermitilis NBRC 14893, Streptomyces avermitilis NCIMB 12804, Streptomyces avermitilis NRRL 8165]; A0A0C5GKK1 [Streptomyces cyaneogriseus subsp. noncyanogenus]; F3NH94 [Streptomyces griseoaurantiacus, Streptomyces griseoaurantiacus M045]; A0A0X3WMQ3 [Streptomyces griseus subsp. griseus]; A0A1D7VLK8 [Streptomyces lydicus]; A0A0D7CJH6 [Streptomyces natalensis, Streptomyces natalensis ATCC 27448]; A0A1D8SZ30 [Streptomyces olivaceus]; A0A221NWZ6 [Streptomyces pluripotens]; A0A0M9XD02 [Streptomyces rimosus subsp. rimosus]; A0A2T7T9L5 [Streptomyces scopuliridis, Streptomyces scopuliridis RB72]; A0A0C2B4W5 [Streptomyces sp. 150FB]; A0A0L8QS29 [Streptomyces varsoviensis]; A0A0X3VIK1 [Streptomyces violaceusniger]; Theco_3404 (L0EJP9) [Thermobacillus composti, Thermobacillus composti DSM 18247, Thermobacillus composti JCM 13945, Thermobacillus composti KWC4]; E7NSJ0 [Treponema phagedenis, Treponema phagedenis F0421]; A0A0B6FPX1 [Yersinia frederiksenii, Yersinia frederiksenii Y225]; A0A0T9MSN6 [Yersinia intermedia]; A0A0T9QQS0 [Yersinia kristensenii]
Natural substrates and products: bacteriochlorophyll a + H2O -> phytol + bacteriochlorophyllide a [Enterobacter cloacae, Serratia marcescens, Bacillus licheniformis, Yersinia pseudotuberculosis, Rhodococcus rhodnii, Rhodococcus erythropolis, Yersinia pestis, Streptomyces achromogenes, Streptomyces californicus, Burkholderia gladioli, Kitasatospora aureofaciens, Streptomyces galbus, Yersinia enterocolitica, Nocardia otitidiscaviarum, Streptomyces collinus, Burkholderia mallei, Streptomyces alboviridis, Streptomyces vinaceus, Burkholderia thailandensis, Yersinia aldovae, Burkholderia multivorans, Oscillatoria acuminata, Amycolatopsis rifamycinica, Micromonospora carbonacea, Micromonospora aurantiaca, Micromonospora maris, Streptomyces rimosus subsp. rimosus, Streptomyces pluripotens, Streptomyces varsoviensis, Streptomyces lydicus, Salinispora arenicola, Amycolatopsis japonica, Kutzneria albida, Streptomyces avermitilis, Streptomyces scopuliridis, Sorangium cellulosum, Streptomyces griseus subsp. griseus, Lentzea albidocapillata, Lentzea aerocolonigenes, Amycolatopsis orientalis, Streptomyces olindensis, Streptomyces cyaneogriseus subsp. noncyanogenus, Streptomyces albulus, Pseudomonas aeruginosa, Yersinia intermedia, Thermobacillus composti, Bacillus mycoides, Priestia megaterium, Treponema phagedenis, Corynebacterium sp., Burkholderia cenocepacia, Yersinia frederiksenii, Yersinia kristensenii, Nakamurella multipartita, Francisella philomiragia, Nostoc sp. PCC 7524, Scytonema tolypothrichoides, Gloeobacter kilaueensis, Chamaesiphon minutus, Streptomyces sp. 150FB, Gordonia polyisoprenivorans, Streptomyces griseoaurantiacus, Streptomyces olivaceus, Streptomonospora alba, Rhodococcus rhodochrous, Rhodococcus qingshengii, Streptomyces albus, Microbispora rosea, Streptomyces natalensis, Mycobacteroides abscessus, Sphingomonas paucimobilis, Paenibacillus macerans, Curtobacterium flaccumfaciens, Nocardia brasiliensis, Nocardia vulneris, Kibdelosporangium sp. MJ126-NF4, Streptomyces violaceusniger, Gynuella sunshinyii, Elstera litoralis, Flavobacterium sp., Hoeflea sp. BAL378, Amycolatopsis mediterranei, Catenuloplanes japonicus, Acetobacter nitrogenifigens, Salinispora pacifica, Ktedonobacter racemifer, Streptacidiphilus anmyonensis, Streptomyces cellulosae, Streptomyces mutabilis, Streptacidiphilus neutrinimicus, Streptacidiphilus melanogenes, Burkholderia oklahomensis, Enterobacteriaceae bacterium, Pseudoalteromonas piscicida, Streptacidiphilus jeojiense, Streptacidiphilus oryzae, Streptomyces xiaopingdaonensis, Pseudorhizobium pelagicum, Nocardia jiangxiensis, Paenibacillus sp. FSL H8-457, Streptomyces xylophagus, Staphylococcus sp. TE8, Amycolatopsis jejuensis, Nocardia pneumoniae, Nocardia cerradoensis, Saccharomonospora piscinae, Paenibacillus fonticola, Thalassospira australica, Martelella mediterranea, Aquincola tertiaricarbonis, Saccharothrix syringae, Mycobacteroides abscessus JCM 13569, Streptomyces avermitilis JCM 5070, Nocardia brasiliensis ATCC 700358, Nakamurella multipartita Y-104, Salinispora arenicola CNS-205, Streptomyces avermitilis MA-4680, Yersinia frederiksenii Y225, Thermobacillus composti KWC4, Nakamurella multipartita DSM 44233, Priestia megaterium ATCC 14581, Micromonospora maris AB-18-032, Streptomyces griseoaurantiacus M045, Mycobacteroides abscessus CIP 104536, Mycobacteroides abscessus DSM 44196, Enterobacteriaceae bacterium ATCC 29904, Mycobacteroides abscessus ATCC 19977, Burkholderia thailandensis 34, Amycolatopsis mediterranei U-32, Streptomyces avermitilis NBRC 14893, Nakamurella multipartita ATCC 700099, Streptomyces avermitilis NCIMB 12804, Streptomyces avermitilis NRRL 8165, Mycobacteroides abscessus NCTC 13031, Nakamurella multipartita JCM 9543, Corynebacterium sp. ATCC 6931, Mycobacteroides abscessus TMC 1543, Treponema phagedenis F0421, Kutzneria albida DSM 43870, Nakamurella multipartita NBRC 105858, Nakamurella multipartita CIP 104796, Thermobacillus composti JCM 13945, Francisella philomiragia ATCC 25015, Gloeobacter kilaueensis JS1, Streptomyces avermitilis ATCC 31267, Streptomyces albulus PD-1, Streptomyces natalensis ATCC 27448, Priestia megaterium NBRC 15308, Rhodococcus rhodochrous KG-21, Streptomyces avermitilis DSM 46492, Burkholderia oklahomensis C6786, Yersinia pseudotuberculosis PA3606, Thermobacillus composti DSM 18247, Curtobacterium flaccumfaciens UCD-AKU, Micromonospora aurantiaca DSM 43813, Yersinia aldovae 670-83, Pseudoalteromonas piscicida JCM 20779, Streptomyces scopuliridis RB72]